Organism: Burkholderia ambifaria (strain MC40-6)

Sub-pathway: CO(2) and NH(3) from urea (urease route)
Step 1 of 1: Urease subunit gamma, gene ureA (BamMC406_0792), UniProt B1YUG1, EC 3.5.1.5
  urea + 2 H2O + H(+) = hydrogencarbonate + 2 NH4(+) [RHEA:20557]
  Location: Cytoplasm
  Evidence for the pathway: by sequence model
Step 1 of 1: Urease subunit beta, gene ureB (BamMC406_0791), UniProt B1YUG0, EC 3.5.1.5
  urea + 2 H2O + H(+) = hydrogencarbonate + 2 NH4(+) [RHEA:20557]
  Location: Cytoplasm
  Evidence for the pathway: by sequence model
Step 1 of 1: Urease subunit alpha, gene ureC (BamMC406_0790), UniProt B1YUF9, EC 3.5.1.5
  urea + 2 H2O + H(+) = hydrogencarbonate + 2 NH4(+) [RHEA:20557]
  Cofactors: Ni cation
  Location: Cytoplasm
  Evidence for the pathway: by sequence model

Pathway: urea degradation (nitrogen metabolism) in Burkholderia ambifaria (strain MC40-6).
